Chlorophyll biosynthesis (light-independent) in Chlamydomonas reinhardtii (Chlamydomonas smithii)

Class: Porphyrin-containing compound metabolism

Member: Light-independent protochlorophyllide reductase subunit B, gene chlB, UniProt P36437, EC 1.3.7.7
  chlorophyllide a + oxidized 2[4Fe-4S]-[ferredoxin] + 2 ADP + 2 phosphate = protochlorophyllide a + reduced 2[4Fe-4S]-[ferredoxin] + 2 ATP + 2 H2O [RHEA:28202]
  Cofactors: [4Fe-4S] cluster
  Location: Plastid, chloroplast
  Function: Component of the dark-operative protochlorophyllide reductase (DPOR) that uses Mg-ATP and reduced ferredoxin to reduce ring D of protochlorophyllide (Pchlide) to form chlorophyllide a (Chlide). This reaction is light-independent. The NB-protein (ChlN-ChlB) is the catalytic component of the complex.
  Evidence for the pathway: by sequence model
Member: Light-independent protochlorophyllide reductase iron-sulfur ATP-binding protein, gene chlL, UniProt Q00469, EC 1.3.7.7
  chlorophyllide a + oxidized 2[4Fe-4S]-[ferredoxin] + 2 ADP + 2 phosphate = protochlorophyllide a + reduced 2[4Fe-4S]-[ferredoxin] + 2 ATP + 2 H2O [RHEA:28202]
  Cofactors: [4Fe-4S] cluster
  Location: Plastid, chloroplast
  Evidence for the pathway: by sequence model
Member: Light-independent protochlorophyllide reductase subunit N, gene chlN, UniProt P29683, EC 1.3.7.7
  chlorophyllide a + oxidized 2[4Fe-4S]-[ferredoxin] + 2 ADP + 2 phosphate = protochlorophyllide a + reduced 2[4Fe-4S]-[ferredoxin] + 2 ATP + 2 H2O [RHEA:28202]
  Cofactors: [4Fe-4S] cluster
  Location: Plastid, chloroplast
  Function: Component of the dark-operative protochlorophyllide reductase (DPOR) that uses Mg-ATP and reduced ferredoxin to reduce ring D of protochlorophyllide (Pchlide) to form chlorophyllide a (Chlide). This reaction is light-independent. The NB-protein (ChlN-ChlB) is the catalytic component of the complex.
  Evidence for the pathway: by sequence model
